L-arginine degradation via ADI pathway in Aeromonas caviae (Aeromonas punctata)

Class: Amino-acid degradation

Sub-pathway: carbamoyl phosphate from L-arginine
Step 2 of 2: Ornithine carbamoyltransferase, catabolic, gene arcB, UniProt P11726, EC 2.1.3.3
  carbamoyl phosphate + L-ornithine = L-citrulline + phosphate + H(+) [RHEA:19513]
  Location: Cytoplasm
